CBY2 (Homo sapiens): relations recorded in Comparative Toxicogenomics Database
This database curates links between chemicals and genes. Its gene-to-gene pairs are inferred by rule, often only because both genes are linked to the same chemical, so the cited papers may not show a direct effect.

CBY2 is affected by 17beta-estradiol [PMID 31614463]; Arsenic [PMID 25304211]; CGP 52608 [PMID 28238834]; benzo[a]pyrene [PMID 27901495]; iron dichloride [PMID 35984750]; perfluorohexanesulfonic acid [PMID 25812627]; perfluorooctanoic acid [PMID 25812627]; silicon dioxide [PMID 25895662].
CBY2 is in a complex with RORA.